Curated chemical-gene interactions, Comparative Toxicogenomics Database
Organism: Mus musculus

Interactions in context:
- IDH2 protein mutant form results in increased abundance of the compound (PMID 27469509)
- Triazines inhibits the reaction [IDH2 protein mutant form results in increased abundance of the compound] (PMID 27469509)
- [amyloid beta-protein (1-42) binds to MAPT protein] which results in decreased abundance of the compound (PMID 39172838)
- PF-06840003 inhibits the reaction [[amyloid beta-protein (1-42) binds to MAPT protein] which results in decreased abundance of the compound] (PMID 39172838)

Effects on cell and tissue processes:
- [Doxorubicin affects carbohydrate metabolic process] which results in increased abundance of the compound, in Heart (PMID 36100043)
- [Glyphosate affects carboxylic acid metabolic process] which results in decreased abundance of the compound, in Testis (PMID 37087751)
- celastrol inhibits the reaction [[Dietary Fats affects glycolytic process] which results in decreased abundance of the compound], in Quadriceps Muscle (PMID 35679966)
- [Dietary Fats affects glycolytic process] which results in decreased abundance of the compound, in Quadriceps Muscle (PMID 35679966)
- [[Pyridostigmine Bromide co-treated with Permethrin] affects glycolytic process] which results in decreased abundance of the compound, in Brain (PMID 27984134)

Compound: 3-phosphoglycerate (MeSH C005156)
